MNXR202404: reaction in the MetaNetX namespace

Reaction: reduced [NADPH--hemoprotein reductase] (MNXM1090405) + (11R)-19-oxocarlactone (MNXM1378840) + O2 (MNXM735438) = oxidized [NADPH--hemoprotein reductase] (MNXM1090406) + (11R)-carlactonoate (MNXM1378836) + H2O (WATER)
Not balanced or not checked.
Compounds:
- reduced [NADPH--hemoprotein reductase] (MNXM1090405; rheaG:11964)
- (11R)-19-oxocarlactone (MNXM1378840; chebi:194511), C19H24O4, charge 0, SMILES CC1=C[C@H](O/C=C(C=O)\C=C\C2=C(C)CCCC2(C)C)OC1=O
- O2 (MNXM735438; chebi:15379), O2, charge 0, SMILES O=O
- oxidized [NADPH--hemoprotein reductase] (MNXM1090406; rheaG:11965)
- (11R)-carlactonoate (MNXM1378836; chebi:194504), C19H23O5, charge -1, SMILES CC1=C[C@H](O/C=C(\C=C\C2=C(C)CCCC2(C)C)C(=O)[O-])OC1=O
- H2O (WATER; mnx:WATER), H2O, charge 0, SMILES [H]O[H]

The same reaction in each source database:
- Rhea 76095: (11R)-19-oxocarlactone + reduced [NADPH--hemoprotein reductase] + O2 = (11R)-carlactonoate + oxidized [NADPH--hemoprotein reductase] + H2O + 2 H(+)
